11 reactions in ModelSEED biochemistry, ordered through shared intermediates.

1. 2-Oxoglutarate + Glycine <=> L-Glutamate + Glyoxalate
  Glycine:2-oxoglutarate aminotransferase, rxn00275; EC 2.6.1.4, 2.6.1.44; dG'0 1.9 +/- 0.4 kcal/mol (eQuilibrator)
2. Glyoxalate + L-Serine <=> Glycine + Hydroxypyruvate
  L-Serine:glyoxylate aminotransferase, rxn00424; EC 2.6.1.45; dG'0 -0.8 +/- 0.4 kcal/mol (eQuilibrator)
3. NAD + Glycerate <=> NADH + H+ + Hydroxypyruvate
  D-Glycerate:NAD+ 2-oxidoreductase, rxn01011; EC 1.1.1.26, 1.1.1.29, 1.1.1.81; dG'0 7.2 +/- 1.2 kcal/mol (openTECR)
4. ATP + Glycerate <=> ADP + H+ + 3-Phosphoglycerate
  ATP:(R)-glycerate 3-phosphotransferase, rxn01102; EC 2.7.1.31; dG'0 -2.8 +/- 0.2 kcal/mol (eQuilibrator)
5. O2 + D-Ribulose 1,5-bisphosphate => 2 H+ + 3-Phosphoglycerate + 2-Phosphoglycolate
  D-Ribulose 1,5-bisphosphate oxygenase, rxn02251; EC 4.1.1.-, 4.1.1.39
6. H2O + 2-Phosphoglycolate => Phosphate + Glycolate
  2-Phosphoglycolate phosphohydrolase, rxn00980; EC 3.1.3.18; dG'0 -7.2 +/- 0.6 kcal/mol (eQuilibrator)
7. O2 + Glycolate => H2O2 + Glyoxalate
  Glycolate:oxygen 2-oxidoreductase, rxn00333; EC 1.1.3.15; dG'0 -24.0 +/- 0.7 kcal/mol (Group contribution)
8. NAD + Glycine + THF-GLU-N <=> NADH + CO2 + NH3
  unnamed reaction, rxn43154
9. H2O + Glycine + 5-10-Methylenetetrahydrofolate <=> L-Serine + Tetrahydrofolate
  5,10-Methylenetetrahydrofolate:glycine hydroxymethyltransferase, rxn00692; EC 2.1.2.1; dG'0 1.5 +/- 0.2 kcal/mol (openTECR)
10. NAD + Glycine + Tetrahydrofolate <=> NADH + CO2 + NH3 + 5-10-Methylenetetrahydrofolate
  glycine synthase, rxn00908; EC 1.4.4.2, 1.8.1.4, 2.1.2.10
11. L-Serine + THF-GLU-N <=> H2O + Glycine
  unnamed reaction, rxn48466; EC 2.1.2.1

The MetaCyc pathway above is photorespiration.
Classes: ; Generation of Precursor Metabolite and Energy
Contains: glycine biosynthesis I